Caption: The alternative pathway of the complement cascade is systematically activated at a high level in patients with MPGN II/DDD. Normally, continuous low level activation of C3 occurs by spontaneous hydrolysis in a process known as tick over. C3 hydrolysis is associated with a large conformational protein change shown at the top of the diagram. The conformational change makes C3(H20) similar to C3b, a C3 cleavage product. The initial convertase, C3(H2O)Bb, activates C3 to form C3b. Although C3b has a fleeting half life, if it binds to IgG, cells, or basement membranes, it is protected from immediate inactivation. (C3b)2‐IgG complexes form in the fluid phase and bind properdin (P), which facilitates factor B binding and the generation of C3bBb, the convertase of the alternative pathway, shown here as a Bb(C3b)2‐IgG‐properdin complex. The amplification loop is depicted by the red arrows. C3NeF prolongs the half life of C3 convertase (inset). One mechanism to degrade C3 convertase is through its interaction with complement factor H, shown at the bottom right. Deficiency of and mutations in complement factor H are associated with MPGN II/DDD.
Paper: Variations in the complement regulatory genes factor H (CFH) and factor H related 5 (CFHR5) are associated with membranoproliferative glomerulonephritis type II (dense deposit disease). M A Abrera‐Abeleda, et al. J Med Genet. 2006 Jul;43(7):582-589. PMC2564553, F2
Pathway figure: Variations in the complement regulatory genes factor H (CFH) and factor H related 5 (CFHR5) are associated with membranoproliferative glomerulonephritis type II (dense deposit disease)
